Reaction: N(6)-(dimethylallyl)adenosine 5'-triphosphate (MNXM3671) + NADPH (MNXM738702) = 9-ribosyl-trans-zeatin 5'-triphosphate (MNXM5963) + NADP(+) (MNXM5)
Not balanced or not checked.
Compounds:
- N(6)-(dimethylallyl)adenosine 5'-triphosphate (MNXM3671; chebi:73532), C15H20N5O13P3, charge -4, SMILES CC(C)=CCNC1=NC=NC2=C1N=CN2[C@@H]1O[C@H](COP(=O)([O-])OP(=O)([O-])OP(=O)([O-])[O-])[C@@H](O)[C@H]1O
- NADPH (MNXM738702; chebi:57783), C21H26N7O17P3, charge -4, SMILES NC(=O)C1=CN([C@@H]2O[C@H](COP(=O)([O-])OP(=O)([O-])OC[C@H]3O[C@@H](N4C=NC5=C4N=CN=C5N)[C@H](OP(=O)([O-])[O-])[C@@H]3O)[C@@H](O)[C@H]2O)C=CC1
- 9-ribosyl-trans-zeatin 5'-triphosphate (MNXM5963; chebi:87953), C15H20N5O14P3, charge -4, SMILES C/C(=C\CNC1=NC=NC2=C1N=CN2[C@@H]1O[C@H](COP(=O)([O-])OP(=O)([O-])OP(=O)([O-])[O-])[C@@H](O)[C@H]1O)CO
- NADP(+) (MNXM5; chebi:58349), C21H25N7O17P3, charge -3, SMILES NC(=O)C1=CC=C[N+]([C@@H]2O[C@H](COP(=O)([O-])OP(=O)([O-])OC[C@H]3O[C@@H](N4C=NC5=C4N=CN=C5N)[C@H](OP(=O)([O-])[O-])[C@@H]3O)[C@@H](O)[C@H]2O)=C1

The same reaction in each source database:
- ModelSEED: NADPH + Isopentenyl-ATP = NADP + trans-Zeatin riboside triphosphate

Names: RXN-4304; reac_757

Source identifiers: ModelSEED rxn30828
MetaNetX MNXR179446
